Compound: Terbutaline
KEGG compound C07129

[Properties]
Formula: C12H19NO3
Exact mass: 225.1365
Mol weight: 225.28

[Classification]
Prodrugs [br08324.html]

[Comment]
Same as: D08570

[Cross-references]
CAS: 23031-25-6
PubChem: 9339
ChEBI: 9449
J-GLOBAL: J11.466I
